One subsystem of Ankrah2021 - Genome scale metabolic model of Drosophila gut microbe Acetobacter tropicalis (BioModels MODEL2002040004), a genome-scale metabolic model of Acetobacter tropicalis: 2 reactions and 2 genes.

1. Sulfate adenylyltransferase, EC 2.7.7.4
   ATP + H+ + Sulfate => Adenosine 5'-phosphosulfate + Diphosphate  (cytoplasm)
   Genes: AtDm6_2965 or AtDm6_2966

2. Adenylyl-sulfate kinase, EC 2.7.1.25
   Adenosine 5'-phosphosulfate + ATP => ADP + H+ + 3'-Phosphoadenylyl sulfate  (cytoplasm)
   Genes: AtDm6_2966

Genes: AtDm6_2965, AtDm6_2966

Subsystem: Sulfate assimilation